N-(oxo-5,6-dihydrophenanthridin-2-yl)-N,N-dimethylacetamide hydrochloride
Gallus gallus, Comparative Toxicogenomics Database, MeSH C434926

Effects on cell and tissue processes:
- N-(oxo-5,6-dihydrophenanthridin-2-yl)-N,N-dimethylacetamide hydrochloride inhibits the reaction [Tetrachlorodibenzodioxin results in increased cellular senescence], in Embryo, Nonmammalian, Thymus Gland, Epithelial Cells (PMID 28536482)
- N-(oxo-5,6-dihydrophenanthridin-2-yl)-N,N-dimethylacetamide hydrochloride inhibits the reaction [Tetrachlorodibenzodioxin results in increased lipid droplet formation], in Embryo, Nonmammalian, Liver (PMID 28536482)
- N-(oxo-5,6-dihydrophenanthridin-2-yl)-N,N-dimethylacetamide hydrochloride inhibits the reaction [Tetrachlorodibenzodioxin results in decreased NAD biosynthetic process], in Embryo, Nonmammalian, Thymus Gland (PMID 28536482)
- N-(oxo-5,6-dihydrophenanthridin-2-yl)-N,N-dimethylacetamide hydrochloride inhibits the reaction [Tetrachlorodibenzodioxin results in decreased NAD biosynthetic process], in Embryo, Nonmammalian, Liver (PMID 28536482)
- N-(oxo-5,6-dihydrophenanthridin-2-yl)-N,N-dimethylacetamide hydrochloride results in increased negative regulation of angiogenesis, in Chorioallantoic Membrane (PMID 18575783)
- N-(oxo-5,6-dihydrophenanthridin-2-yl)-N,N-dimethylacetamide hydrochloride inhibits the reaction [Tetrachlorodibenzodioxin results in increased protein poly-ADP-ribosylation], in Embryo, Nonmammalian, Liver (PMID 28536482)
- N-(oxo-5,6-dihydrophenanthridin-2-yl)-N,N-dimethylacetamide hydrochloride inhibits the reaction [Tetrachlorodibenzodioxin results in increased protein poly-ADP-ribosylation], in Embryo, Nonmammalian, Thymus Gland (PMID 28536482)
- N-(oxo-5,6-dihydrophenanthridin-2-yl)-N,N-dimethylacetamide hydrochloride inhibits the reaction [beta-Naphthoflavone results in decreased thymus development], in Embryo, Nonmammalian, Thymus Gland (PMID 28536482)
- N-(oxo-5,6-dihydrophenanthridin-2-yl)-N,N-dimethylacetamide hydrochloride inhibits the reaction [Tetrachlorodibenzodioxin results in decreased thymus development], in Embryo, Nonmammalian, Thymus Gland (PMID 28536482)
- N-(oxo-5,6-dihydrophenanthridin-2-yl)-N,N-dimethylacetamide hydrochloride inhibits the reaction [beta-Naphthoflavone results in increased triglyceride biosynthetic process], in Embryo, Nonmammalian, Liver (PMID 28536482)
